Virtual Cell model: Brown et al 2011 Purkinje Biochem-Electrophysiol SCA (part 7 of 8)

This is the PPR Model, a simplified model of the cerebellar Purkinje neuron that combines electrophysiology with detailed biochemistry. This model accompanies the 2010 manuscript entitled "Virtual NEURON: a Strategy For Merged Biochemical and Electrophysiological Modeling" by Sherry-Ann Brown, Ion Moraru, James Schaff, and Leslie M. Loew.

The PPR model developed in NEURON can be accessed in ModelDb (http://senselab.med.yale.edu/ModelDb/) by searching for the authors. 

Compartment mapping to manuscript description in Figure 1b:

i - soma
ii - maindendite
iii - smoothdistaldendriteshort
iv - smoothdistaldendritelong
v - spinydistaldendrite
vi - adjacentdendrite
vii - spine
viii - IO1smoooth
ix - IO1spiny
x - IO2smooth
xi - IO2spiny
xii - IO3smooth
xiii - IO3spiny
xiv - IO4smooth
xv - IO4spiny
xvi - IO5spiny
xvii - IO6spiny

386. Khh_IO3smM: K_Extracellular [Extracellular] <=> K_IO3sm [IO3sm]
   modifier: mKhh_IO3smM [IO3smM]
   rate = 0.0
   with carrierValence = 1 1, gKhh = (gKhhmaxIO3sm * (mKhh_IO3smM ^ 4.0)) nS.um-2, gKhhmaxIO3sm = 0.00386825 1.0E-45 A2.m4.s3.item-4.kg-1
   in IO3smM
387. Khh_IO6spM: K_Extracellular [Extracellular] <=> K_IO6sp [IO6sp]
   modifier: mKhh_IO6spM [IO6spM]
   rate = 0.0
   with carrierValence = 1 1, gKhh = (gKhhmaxIO6sp * (mKhh_IO6spM ^ 4.0)) nS.um-2, gKhhmaxIO6sp = 0.00773639 1.0E-45 A2.m4.s3.item-4.kg-1
   in IO6spM
388. KD_maindend: K_Extracellular [Extracellular] <=> K_main_dendrite [main dendrite]
   modifiers: mKD_MM [MM], hKD_MM [MM]
   rate = 0.0
   with carrierValence = 1 1, gKD = (gKDmax * mKD_MM * hKD_MM) nS.um-2
   in MM
389. CF-induced Ca influx_adjacent dendrite: Ca_Extracellular [Extracellular] <=> Ca_adjacent_dendrite [adjacent dendrite]
   rate = (biochemOn * JchD * (t > t1) * (t < t2) * (Ca_Extracellular - Ca_adjacent_dendrite))
   in AM
390. KA_IO6spM: K_Extracellular [Extracellular] <=> K_IO6sp [IO6sp]
   modifiers: mKA_IO6spM [IO6spM], hKA_IO6spM [IO6spM]
   rate = 0.0
   with carrierValence = 1 1, gKA = (gKAmaxIO6sp * (mKA_IO6spM ^ 4.0) * hKA_IO6spM) nS.um-2, gKAmaxIO6sp = 1.03152 1.0E-57 A2.m6.s3.item-5.kg-1
   in IO6spM
391. Khh_IO5spM: K_Extracellular [Extracellular] <=> K_IO5sp [IO5sp]
   modifier: mKhh_IO5spM [IO5spM]
   rate = 0.0
   with carrierValence = 1 1, gKhh = (gKhhmaxIO5sp * (mKhh_IO5spM ^ 4.0)) nS.um-2, gKhhmaxIO5sp = 0.00735549 1.0E-45 A2.m4.s3.item-4.kg-1
   in IO5spM
392. Khh_smoothdistdenlong: K_Extracellular [Extracellular] <=> K_smooth_distal_dendrite_long [smooth distal dendrite long]
   modifier: mKhh_smDlongM [smDlongM]
   rate = 0.0
   with carrierValence = 1 1, gKhh = (gKhhmax * (mKhh_smDlongM ^ 4.0)) nS.um-2
   in smDlongM
393. KD_IO1smM: K_Extracellular [Extracellular] <=> K_IO1sm [IO1sm]
   modifiers: mKD_IO1smM [IO1smM], hKD_IO1smM [IO1smM]
   rate = 0.0
   with carrierValence = 1 1, gKD = (gKDmaxIO1sm * mKD_IO1smM * hKD_IO1smM) nS.um-2, gKDmaxIO1sm = 0.947226 1.0E-21 A2.s3.item-2.kg-1
   in IO1smM
394. KC3_IO3smM: K_Extracellular [Extracellular] <=> K_IO3sm [IO3sm]
   modifiers: mKC3_IO3smM [IO3smM], zKC3_IO3smM [IO3smM]
   rate = 0.0
   with carrierValence = 1 1, gKC3 = (gKC3maxIO3sm * mKC3_IO3smM * (zKC3_IO3smM ^ 2.0)) nS.um-2, gKC3maxIO3sm = 0.386825 1.0E-33 A2.m2.s3.item-3.kg-1
   in IO3smM
395. CaP2_smoothdistdenshort: Ca_Extracellular [Extracellular] <=> Ca_smooth_distal_dendrite_short [smooth distal dendrite short]
   modifier: mCaP2_smDshortM [smDshortM]
   rate = 0.0
   with carrierValence = 2 1, gCaP2 = (gCaP2max * mCaP2_smDshortM) nS.um-2
   in smDshortM
396. CaT_maindend: Ca_Extracellular [Extracellular] <=> Ca_main_dendrite [main dendrite]
   modifiers: mCaT_MM [MM], hCaT_MM [MM]
   rate = 0.0
   with carrierValence = 2 1, gCaT = (gCaTmax * mCaT_MM * hCaT_MM) 1
   in MM
397. KD_IO6spM: K_Extracellular [Extracellular] <=> K_IO6sp [IO6sp]
   modifiers: mKD_IO6spM [IO6spM], hKD_IO6spM [IO6spM]
   rate = 0.0
   with carrierValence = 1 1, gKD = (gKDmaxIO6sp * mKD_IO6spM * hKD_IO6spM) nS.um-2, gKDmaxIO6sp = 1.16046 1.0E-21 A2.s3.item-2.kg-1
   in IO6spM
398. I_from_Smooth_Distal_Dendrite_Long_to_spinydistden: ion_Extracellular [Extracellular] <=> ion_spiny_distal_dendrite [spiny distal dendrite]
   rate = 0.0
   with carrierValence = 1 1
   in spDM
399. K23_IO1spM: K_Extracellular [Extracellular] <=> K_IO1sp [IO1sp]
   modifiers: mK23_IO1spM [IO1spM], zK23_IO1spM [IO1spM]
   rate = 0.0
   with carrierValence = 1 1, gK23 = (gK23maxIO1sp * mK23_IO1spM * (zK23_IO1spM ^ 2.0)) nS.um-2, gK23maxIO1sp = 0.020603 1.0E-33 A2.m2.s3.item-3.kg-1
   in IO1spM
400. KA_IO2spM: K_Extracellular [Extracellular] <=> K_IO2sp [IO2sp]
   modifiers: mKA_IO2spM [IO2spM], hKA_IO2spM [IO2spM]
   rate = 0.0
   with carrierValence = 1 1, gKA = (gKAmaxIO2sp * (mKA_IO2spM ^ 4.0) * hKA_IO2spM) nS.um-2, gKAmaxIO2sp = 3.47173 1.0E-57 A2.m6.s3.item-5.kg-1
   in IO2spM
401. CaT_IO4spM: Ca_Extracellular [Extracellular] <=> Ca_IO4sp [IO4sp]
   modifiers: mCaT_IO4spM [IO4spM], hCaT_IO4spM [IO4spM]
   rate = 0.0
   with carrierValence = 2 1, gCaT = (gCaTmaxIO4sp * mCaT_IO4spM * hCaT_IO4spM) 1
   in IO4spM
402. KM_IO3spM: K_Extracellular [Extracellular] <=> K_IO3sp [IO3sp]
   modifier: mKM_IO3spM [IO3spM]
   rate = 0.0
   with carrierValence = 1 1, gKM = (gKMmaxIO3sp * mKM_IO3spM) nS.um-2, gKMmaxIO3sp = 0.000210999 1.0E-9 A2.s3.item-1.kg-1.m-2
   in IO3spM
403. KM_IO1smM: K_Extracellular [Extracellular] <=> K_IO1sm [IO1sm]
   modifier: mKM_IO1smM [IO1smM]
   rate = 0.0
   with carrierValence = 1 1, gKM = (gKMmaxIO1sm * mKM_IO1smM) nS.um-2, VKM = -85 mV, gKMmaxIO1sm = 0.000105247 1.0E-9 A2.s3.item-1.kg-1.m-2
   in IO1smM
404. KD_IO2smM: K_Extracellular [Extracellular] <=> K_IO2sm [IO2sm]
   modifiers: mKD_IO2smM [IO2smM], hKD_IO2smM [IO2smM]
   rate = 0.0
   with carrierValence = 1 1, gKD = (gKDmaxIO2sm * mKD_IO2smM * hKD_IO2smM) nS.um-2, gKDmaxIO2sm = 0.822491 1.0E-21 A2.s3.item-2.kg-1
   in IO2smM
405. KA_IO5spM: K_Extracellular [Extracellular] <=> K_IO5sp [IO5sp]
   modifiers: mKA_IO5spM [IO5spM], hKA_IO5spM [IO5spM]
   rate = 0.0
   with carrierValence = 1 1, gKA = (gKAmaxIO5sp * (mKA_IO5spM ^ 4.0) * hKA_IO5spM) nS.um-2, gKAmaxIO5sp = 0.980732 1.0E-57 A2.m6.s3.item-5.kg-1
   in IO5spM
406. KA_adjden: K_Extracellular [Extracellular] <=> K_adjacent_dendrite [adjacent dendrite]
   modifiers: mKA_AM [AM], hKA_AM [AM]
   rate = 0.0
   with carrierValence = 1 1, gKA = (gKAmax * (mKA_AM ^ 4.0) * hKA_AM) nS.um-2
   in AM
407. KA_IO1smM: K_Extracellular [Extracellular] <=> K_IO1sm [IO1sm]
   modifiers: mKA_IO1smM [IO1smM], hKA_IO1smM [IO1smM]
   rate = 0.0
   with carrierValence = 1 1, gKA = (gKAmaxIO1sm * (mKA_IO1smM ^ 4.0) * hKA_IO1smM) nS.um-2, gKAmaxIO1sm = 0.841978 1.0E-57 A2.m6.s3.item-5.kg-1
   in IO1smM
408. KA_smoothdistdenlong: K_Extracellular [Extracellular] <=> K_smooth_distal_dendrite_long [smooth distal dendrite long]
   modifiers: mKA_smDlongM [smDlongM], hKA_smDlongM [smDlongM]
   rate = 0.0
   with carrierValence = 1 1, gKA = (gKAmax * (mKA_smDlongM ^ 4.0) * hKA_smDlongM) nS.um-2
   in smDlongM
409. KC3_maindend: K_Extracellular [Extracellular] <=> K_main_dendrite [main dendrite]
   modifiers: mKC3_MM [MM], zKC3_MM [MM]
   rate = 0.0
   with carrierValence = 1 1, gKC3 = (gKC3max * mKC3_MM * (zKC3_MM ^ 2.0)) nS.um-2
   in MM
410. K23_adjden: K_Extracellular [Extracellular] <=> K_adjacent_dendrite [adjacent dendrite]
   modifiers: mK23_AM [AM], zK23_AM [AM]
   rate = 0.0
   with carrierValence = 1 1, gK23 = (gK23max * mK23_AM * (zK23_AM ^ 2.0)) nS.um-2
   in AM
411. K23_IO5spM: K_Extracellular [Extracellular] <=> K_IO5sp [IO5sp]
   modifiers: mK23_IO5spM [IO5spM], zK23_IO5spM [IO5spM]
   rate = 0.0
   with carrierValence = 1 1, gK23 = (gK23maxIO5sp * mK23_IO5spM * (zK23_IO5spM ^ 2.0)) nS.um-2, gK23maxIO5sp = 0.00478107 1.0E-33 A2.m2.s3.item-3.kg-1
   in IO5spM
412. CaP2_soma: Ca_Extracellular [Extracellular] <=> Ca_soma [soma]
   modifier: mCaP2_PM [PM]
   rate = 0.0
   with carrierValence = 2 1, gCaP2 = (gCaP2maxsoma * mCaP2_PM) nS.um-2
   in PM
413. I_from_Adjacent_Dendrite_to_spinydistden: ion_Extracellular [Extracellular] <=> ion_spiny_distal_dendrite [spiny distal dendrite]
   rate = 0.0
   with carrierValence = 1 1
   in spDM
414. KD_smoothdistdenshort: K_Extracellular [Extracellular] <=> K_smooth_distal_dendrite_short [smooth distal dendrite short]
   modifiers: mKD_smDshortM [smDshortM], hKD_smDshortM [smDshortM]
   rate = 0.0
   with carrierValence = 1 1, gKD = (gKDmax * mKD_smDshortM * hKD_smDshortM) nS.um-2
   in smDshortM
415. I_from_IO1sm_to_IO2sm: ion_Extracellular [Extracellular] <=> ion_IO2sm [IO2sm]
   rate = 0.0
   with carrierValence = 1 1
   in IO2smM
416. I_from_IO2sp_to_IO2sm: ion_Extracellular [Extracellular] <=> ion_IO2sm [IO2sm]
   rate = 0.0
   with carrierValence = 1 1
   in IO2smM
417. CaE_maindend: Ca_Extracellular [Extracellular] <=> Ca_main_dendrite [main dendrite]
   modifiers: mCaE_MM [MM], hCaE_MM [MM]
   rate = 0.0
   with carrierValence = 2 1, gCaE = (gCaEmax * mCaE_MM * hCaE_MM) nS.um-2
   in MM
418. I_from_Spiny_Distal_Dendrite_to_IO5sp: ion_Extracellular [Extracellular] <=> ion_IO5sp [IO5sp]
   rate = 0.0
   with carrierValence = 1 1
   in IO5spM
419. I_from_IO2sm_to_IO2sp: ion_Extracellular [Extracellular] <=> ion_IO2sp [IO2sp]
   rate = 0.0
   with carrierValence = 1 1
   in IO2spM
420. KM_IO2spM: K_Extracellular [Extracellular] <=> K_IO2sp [IO2sp]
   modifier: mKM_IO2spM [IO2spM]
   rate = 0.0
   with carrierValence = 1 1, gKM = (gKMmaxIO2sp * mKM_IO2spM) nS.um-2, gKMmaxIO2sp = 0.000433967 1.0E-9 A2.s3.item-1.kg-1.m-2
   in IO2spM
421. drive_pump_smDshortM: Ca_shell_Extracellular [Extracellular] <=> Ca_shell_smooth_distal_dendrite_short [smooth distal dendrite short]
   rate = (smooth_distal_dendrite_short * pumpon * drive_pump / smDshortM)
   with drive_pump = - (Ca_shell_smooth_distal_dendrite_short * kt / (Ca_shell_smooth_distal_dendrite_short + kd)) uM.s-1, pumpon = 1 1
   in smDshortM
422. KM_spine: K_Extracellular [Extracellular] <=> K_spine [spine]
   modifier: mKM_SM [SM]
   rate = 0.0
   with carrierValence = 1 1, gKM = (gKMmax * mKM_SM) nS.um-2
   in SM
423. KM_IO5spM: K_Extracellular [Extracellular] <=> K_IO5sp [IO5sp]
   modifier: mKM_IO5spM [IO5spM]
   rate = 0.0
   with carrierValence = 1 1, gKM = (gKMmaxIO5sp * mKM_IO5spM) nS.um-2, gKMmaxIO5sp = 0.000122592 1.0E-9 A2.s3.item-1.kg-1.m-2
   in IO5spM
424. NaP_soma: Na_Extracellular [Extracellular] <=> Na_soma [soma]
   modifier: mNaP_PM [PM]
   rate = 0.0
   with carrierValence = 1 1, gNaP = (gNaPmax * (mNaP_PM ^ 3.0)) nS.um-2, VNaP = 45 mV, gNaPmax = 0.01 1.0E-33 A2.m2.s3.item-3.kg-1
   in PM
425. CaP2_smoothdistdenlong: Ca_Extracellular [Extracellular] <=> Ca_smooth_distal_dendrite_long [smooth distal dendrite long]
   modifier: mCaP2_smDlongM [smDlongM]
   rate = 0.0
   with carrierValence = 2 1, gCaP2 = (gCaP2max * mCaP2_smDlongM) nS.um-2
   in smDlongM
426. CaE_IO4spM: Ca_Extracellular [Extracellular] <=> Ca_IO4sp [IO4sp]
   modifiers: mCaE_IO4spM [IO4spM], hCaE_IO4spM [IO4spM]
   rate = 0.0
   with carrierValence = 2 1, gCaE = (gCaEmaxIO4sp * mCaE_IO4spM * hCaE_IO4spM) nS.um-2
   in IO4spM
427. Khh_IO4smM: K_Extracellular [Extracellular] <=> K_IO4sm [IO4sm]
   modifier: mKhh_IO4smM [IO4smM]
   rate = 0.0
   with carrierValence = 1 1, gKhh = (gKhhmaxIO4sm * (mKhh_IO4smM ^ 4.0)) nS.um-2, gKhhmaxIO4sm = 0.00506424 1.0E-57 A2.m4.s3.item-4.kg-1
   in IO4smM
428. I_from_Smooth_Distal_Dendrite_Long_to_smoothdistdenshort: ion_Extracellular [Extracellular] <=> ion_smooth_distal_dendrite_short [smooth distal dendrite short]
   rate = 0.0
   with carrierValence = 1 1
   in smDshortM
429. KM_spinydistden: K_Extracellular [Extracellular] <=> K_spiny_distal_dendrite [spiny distal dendrite]
   modifier: mKM_spDM [spDM]
   rate = 0.0
   with carrierValence = 1 1, gKM = (gKMmax * mKM_spDM) nS.um-2
   in spDM
430. KM_maindend: K_Extracellular [Extracellular] <=> K_main_dendrite [main dendrite]
   modifier: mKM_MM [MM]
   rate = 0.0
   with carrierValence = 1 1, gKM = (gKMmax * mKM_MM) nS.um-2
   in MM
431. Leak_IO3smM: ion_Extracellular [Extracellular] <=> ion_IO3sm [IO3sm]
   rate = 0.0
   with carrierValence = 1 1, gLIO3sm = 0.00135389 nS.um-2
   in IO3smM
432. KM_IO1spM: K_Extracellular [Extracellular] <=> K_IO1sp [IO1sp]
   modifier: mKM_IO1spM [IO1spM]
   rate = 0.0
   with carrierValence = 1 1, gKM = (gKMmaxIO1sp * mKM_IO1spM) nS.um-2, gKMmaxIO1sp = 0.000528282 1.0E-9 A2.s3.item-1.kg-1.m-2
   in IO1spM
433. KD_adjden: K_Extracellular [Extracellular] <=> K_adjacent_dendrite [adjacent dendrite]
   modifiers: mKD_AM [AM], hKD_AM [AM]
   rate = 0.0
   with carrierValence = 1 1, gKD = (gKDmax * mKD_AM * hKD_AM) nS.um-2
   in AM
434. CaT_smoothdistdenlong: Ca_Extracellular [Extracellular] <=> Ca_smooth_distal_dendrite_long [smooth distal dendrite long]
   modifiers: mCaT_smDlongM [smDlongM], hCaT_smDlongM [smDlongM]
   rate = 0.0
   with carrierValence = 2 1, gCaT = (gCaTmax * mCaT_smDlongM * hCaT_smDlongM) 1
   in smDlongM
435. Khh_IO2spM: K_Extracellular [Extracellular] <=> K_IO2sp [IO2sp]
   modifier: mKhh_IO2spM [IO2spM]
   rate = 0.0
   with carrierValence = 1 1, gKhh = (gKhhmaxIO2sp * (mKhh_IO2spM ^ 4.0)) nS.um-2, gKhhmaxIO2sp = 0.026038 0.1 A2.m4.s3.item-4.kg-1
   in IO2spM
436. KM_IO4spM: K_Extracellular [Extracellular] <=> K_IO4sp [IO4sp]
   modifier: mKM_IO4spM [IO4spM]
   rate = 0.0
   with carrierValence = 1 1, gKM = (gKMmaxIO4sp * mKM_IO4spM) nS.um-2, gKMmaxIO4sp = 0.000282198 1.0E-9 A2.s3.item-1.kg-1.m-2
   in IO4spM
437. drive_channel_IO6spM: Ca_shell_Extracellular [Extracellular] <=> Ca_shell_IO6sp [IO6sp]
   modifiers: mCaT_IO6spM [IO6spM], hCaT_IO6spM [IO6spM], mCaE_IO6spM [IO6spM], hCaE_IO6spM [IO6spM], mCaP2_IO6spM [IO6spM]
   rate = ((drive_channel > 0.0) * IO6sp * drive_channel / IO6spM)
   with drive_channel = (icaadjust * Ica_IO6spM / (2.0 * _F_nmol_ * depth)) 1000 mol.m-3.s-1, Ica_IO6spM = ((gCaP2 * (VCaP2 - Voltage_IO6spM)) + (gCaT * (VCaT - Voltage_IO6spM)) + (gCaE * (VCaE - Voltage_IO6spM))), icaadjust = 0.775556, gCaT = (gCaTmaxIO6sp * mCaT_IO6spM * hCaT_IO6spM), gCaE = (gCaEmaxIO6sp * mCaE_IO6spM * hCaE_IO6spM), gCaP2 = (gCaP2maxIO6sp * mCaP2_IO6spM)
   in IO6spM
438. CaP2_IO1spM: Ca_Extracellular [Extracellular] <=> Ca_IO1sp [IO1sp]
   modifier: mCaP2_IO1spM [IO1spM]
   rate = 0.0
   with carrierValence = 2 1, gCaP2 = (gCaP2maxIO1sp * mCaP2_IO1spM) nS.um-2
   in IO1spM
439. CaE_smoothdistdenshort: Ca_Extracellular [Extracellular] <=> Ca_smooth_distal_dendrite_short [smooth distal dendrite short]
   modifiers: mCaE_smDshortM [smDshortM], hCaE_smDshortM [smDshortM]
   rate = 0.0
   with carrierValence = 2 1, gCaE = (gCaEmax * mCaE_smDshortM * hCaE_smDshortM) nS.um-2
   in smDshortM
440. KA_IO1spM: K_Extracellular [Extracellular] <=> K_IO1sp [IO1sp]
   modifiers: mKA_IO1spM [IO1spM], hKA_IO1spM [IO1spM]
   rate = 0.0
   with carrierValence = 1 1, gKA = (gKAmaxIO1sp * (mKA_IO1spM ^ 4.0) * hKA_IO1spM) nS.um-2, gKAmaxIO1sp = 4.22626 1.0E-57 A2.m6.s3.item-5.kg-1
   in IO1spM
441. K23_IO4smM: K_Extracellular [Extracellular] <=> K_IO4sm [IO4sm]
   modifiers: mK23_IO4smM [IO4smM], zK23_IO4smM [IO4smM]
   rate = 0.0
   with carrierValence = 1 1, gK23 = (gK23maxIO4sm * mK23_IO4smM * (zK23_IO4smM ^ 2.0)) nS.um-2, gK23maxIO4sm = 0.00329176 1.0E-33 A2.m2.s3.item-3.kg-1
   in IO4smM
442. drive_channel_IO1smM: Ca_shell_Extracellular [Extracellular] <=> Ca_shell_IO1sm [IO1sm]
   modifiers: mCaT_IO1smM [IO1smM], hCaT_IO1smM [IO1smM], mCaE_IO1smM [IO1smM], hCaE_IO1smM [IO1smM], mCaP2_IO1smM [IO1smM]
   rate = ((drive_channel > 0.0) * IO1sm * drive_channel / IO1smM)
   with drive_channel = (icaadjust * Ica_IO1smM / (2.0 * _F_nmol_ * depth)) uM.s-1, icaadjust = 0.950143, Ica_IO1smM = ((gCaP2 * (VCaP2 - Voltage_IO1smM)) + (gCaT * (VCaT - Voltage_IO1smM)) + (gCaE * (VCaE - Voltage_IO1smM))) pA.um-2, gCaT = (gCaTmaxIO1sm * mCaT_IO1smM * hCaT_IO1smM) nS.um-2, gCaE = (gCaEmaxIO1sm * mCaE_IO1smM * hCaE_IO1smM) nS.um-2, gCaP2 = (gCaP2maxIO1sm * mCaP2_IO1smM) nS.um-2
   in IO1smM
443. CaP2_spinydistden: Ca_Extracellular [Extracellular] <=> Ca_spiny_distal_dendrite [spiny distal dendrite]
   modifier: mCaP2_spDM [spDM]
   rate = 0.0
   with carrierValence = 2 1, gCaP2 = (gCaP2max * mCaP2_spDM) nS.um-2
   in spDM
444. I_from_IO3sm_to_smoothdistden: ion_Extracellular [Extracellular] <=> ion_smooth_distal_dendrite_short [smooth distal dendrite short]
   rate = 0.0
   with carrierValence = 1 1
   in smDshortM
445. CaP2_maindend: Ca_Extracellular [Extracellular] <=> Ca_main_dendrite [main dendrite]
   modifier: mCaP2_MM [MM]
   rate = 0.0
   with carrierValence = 2 1, gCaP2 = (gCaP2max * mCaP2_MM) nS.um-2
   in MM
446. SERCA_fluxD: Ca_adjacent_dendrite [adjacent dendrite] <=> Ca_ER_adjacent_dendrite [ER_adjacent dendrite]
   modifier: ERDensity_D_ER_AM [ER_AM] (raises the rate)
   rate = (biochemOn * ERDensity_D_ER_AM * vP * Ca_adjacent_dendrite * Ca_adjacent_dendrite / ((kP * kP) + (Ca_adjacent_dendrite * Ca_adjacent_dendrite)))
   with kP = 0.27, vP = 3.75 uM.um3.molecules-1.s-1
   in ER_AM
447. CaP2_IO5spM: Ca_Extracellular [Extracellular] <=> Ca_IO5sp [IO5sp]
   modifier: mCaP2_IO5spM [IO5spM]
   rate = 0.0
   with carrierValence = 2 1, gCaP2 = (gCaP2maxIO5sp * mCaP2_IO5spM) nS.um-2
   in IO5spM
448. KA_spinydistden: K_Extracellular [Extracellular] <=> K_spiny_distal_dendrite [spiny distal dendrite]
   modifiers: mKA_spDM [spDM], hKA_spDM [spDM]
   rate = 0.0
   with carrierValence = 1 1, gKA = (gKAmax * (mKA_spDM ^ 4.0) * hKA_spDM) nS.um-2
   in spDM
449. drive_channel_IO2spM: Ca_shell_Extracellular [Extracellular] <=> Ca_shell_IO2sp [IO2sp]
   modifiers: mCaT_IO2spM [IO2spM], hCaT_IO2spM [IO2spM], mCaE_IO2spM [IO2spM], hCaE_IO2spM [IO2spM], mCaP2_IO2spM [IO2spM]
   rate = ((drive_channel > 0.0) * IO2sp * drive_channel / IO2spM)
   with drive_channel = (icaadjust * Ica_IO2spM / (2.0 * _F_nmol_ * depth)) uM.s-1, Ica_IO2spM = ((gCaP2 * (VCaP2 - Voltage_IO2spM)) + (gCaT * (VCaT - Voltage_IO2spM)) + (gCaE * (VCaE - Voltage_IO2spM))) pA.um-2, icaadjust = 0.230433 1, gCaT = (gCaTmaxIO2sp * mCaT_IO2spM * hCaT_IO2spM) nS.um-2, gCaE = (gCaEmaxIO2sp * mCaE_IO2spM * hCaE_IO2spM) nS.um-2, gCaP2 = (gCaP2maxIO2sp * mCaP2_IO2spM) nS.um-2
   in IO2spM
450. KD_smoothdistdenlong: K_Extracellular [Extracellular] <=> K_smooth_distal_dendrite_long [smooth distal dendrite long]
   modifiers: mKD_smDlongM [smDlongM], hKD_smDlongM [smDlongM]
   rate = 0.0
   with carrierValence = 1 1, gKD = (gKDmax * mKD_smDlongM * hKD_smDlongM) nS.um-2
   in smDlongM
451. CaE_IO2smM: Ca_Extracellular [Extracellular] <=> Ca_IO2sm [IO2sm]
   modifiers: mCaE_IO2smM [IO2smM], hCaE_IO2smM [IO2smM]
   rate = 0.0
   with carrierValence = 2 1, gCaE = (gCaEmaxIO2sm * mCaE_IO2smM * hCaE_IO2smM) nS.um-2
   in IO2smM
452. KM_IO6spM: K_Extracellular [Extracellular] <=> K_IO6sp [IO6sp]
   modifier: mKM_IO6spM [IO6spM]
   rate = 0.0
   with carrierValence = 1 1, gKM = (gKMmaxIO6sp * mKM_IO6spM) nS.um-2, gKMmaxIO6sp = 0.00012894 1.0E-9 A2.s3.item-1.kg-1.m-2
   in IO6spM
453. KA_IO3smM: K_Extracellular [Extracellular] <=> K_IO3sm [IO3sm]
   modifiers: mKA_IO3smM [IO3smM], hKA_IO3smM [IO3smM]
   rate = 0.0
   with carrierValence = 1 1, gKA = (gKAmaxIO3sm * (mKA_IO3smM ^ 4.0) * hKA_IO3smM) nS.um-2, gKAmaxIO3sm = 0.515767 1.0E-57 A2.m6.s3.item-5.kg-1
   in IO3smM
454. I_from_IO1sm_to_mainden: ion_Extracellular [Extracellular] <=> ion_main_dendrite [main dendrite]
   rate = 0.0
   with carrierValence = 1 1
   in MM
455. Khh_smoothdistdenshort: K_Extracellular [Extracellular] <=> K_smooth_distal_dendrite_short [smooth distal dendrite short]
   modifier: mKhh_smDshortM [smDshortM]
   rate = 0.0
   with carrierValence = 1 1, gKhh = (gKhhmax * (mKhh_smDshortM ^ 4.0)) nS.um-2
   in smDshortM
456. K23_smoothdistdenshort: K_Extracellular [Extracellular] <=> K_smooth_distal_dendrite_short [smooth distal dendrite short]
   modifiers: mK23_smDshortM [smDshortM], zK23_smDshortM [smDshortM]
   rate = 0.0
   with carrierValence = 1 1, gK23 = (gK23max * mK23_smDshortM * (zK23_smDshortM ^ 2.0)) nS.um-2
   in smDshortM
457. Leak_IO1spM: ion_Extracellular [Extracellular] <=> ion_IO1sp [IO1sp]
   rate = 0.0
   with carrierValence = 1 1, gLIO1sp = 0.0110939 nS.um-2
   in IO1spM
458. drive_channel_IO2smM: Ca_shell_Extracellular [Extracellular] <=> Ca_shell_IO2sm [IO2sm]
   modifiers: mCaT_IO2smM [IO2smM], hCaT_IO2smM [IO2smM], mCaE_IO2smM [IO2smM], hCaE_IO2smM [IO2smM], mCaP2_IO2smM [IO2smM]
   rate = ((drive_channel > 0.0) * IO2sm * drive_channel / IO2smM)
   with drive_channel = (icaadjust * Ica_IO2smM / (2.0 * _F_nmol_ * depth)) 1000 mol.m-3.s-1, Ica_IO2smM = ((gCaP2 * (VCaP2 - Voltage_IO2smM)) + (gCaT * (VCaT - Voltage_IO2smM)) + (gCaE * (VCaE - Voltage_IO2smM))), icaadjust = 1.09424, gCaT = (gCaTmaxIO2sm * mCaT_IO2smM * hCaT_IO2smM) nS.um-2, gCaE = (gCaEmaxIO2sm * mCaE_IO2smM * hCaE_IO2smM) nS.um-2, gCaP2 = (gCaP2maxIO2sm * mCaP2_IO2smM) nS.um-2
   in IO2smM
459. KC3_IO2smM: K_Extracellular [Extracellular] <=> K_IO2sm [IO2sm]
   modifiers: mKC3_IO2smM [IO2smM], zKC3_IO2smM [IO2smM]
   rate = 0.0
   with carrierValence = 1 1, gKC3 = (gKC3maxIO2sm * mKC3_IO2smM * (zKC3_IO2smM ^ 2.0)) nS.um-2, gKC3maxIO2sm = 0.548327 1.0E-33 A2.m2.s3.item-3.kg-1
   in IO2smM
460. drive_pump_IO3smM: Ca_shell_Extracellular [Extracellular] <=> Ca_shell_IO3sm [IO3sm]
   rate = (IO3sm * pumpon * drive_pump / IO3smM)
   with drive_pump = - (Ca_shell_IO3sm * kt / (Ca_shell_IO3sm + kd)) uM.s-1, pumpon = 1 1
   in IO3smM
461. NaF_soma: Na_Extracellular [Extracellular] <=> Na_soma [soma]
   modifiers: mNaF_PM [PM], hNaF_PM [PM]
   rate = 0.0
   with carrierValence = 1 1, VNaF = 45 mV, gNaF = (gNaFmax * (mNaF_PM ^ 3.0) * hNaF_PM) nS.um-2, gNaFmax = 100 0.11 A2.m4.s3.item-4.kg-1
   in PM
462. KD_IO1spM: K_Extracellular [Extracellular] <=> K_IO1sp [IO1sp]
   modifiers: mKD_IO1spM [IO1spM], hKD_IO1spM [IO1spM]
   rate = 0.0
   with carrierValence = 1 1, gKD = (gKDmaxIO1sp * mKD_IO1spM * hKD_IO1spM) nS.um-2, gKDmaxIO1sp = 4.75454 1.0E-21 A2.s3.item-2.kg-1
   in IO1spM
463. I_from_IO2sm_to_IO1sm: ion_Extracellular [Extracellular] <=> ion_IO1sm [IO1sm]
   rate = 0.0
   with carrierValence = 1 1
   in IO1smM
464. K23_spine: K_Extracellular [Extracellular] <=> K_spine [spine]
   modifiers: mK23_SM [SM], zK23_SM [SM]
   rate = 0.0
   with carrierValence = 1 1, gK23 = (gK23max * mK23_SM * (zK23_SM ^ 2.0)) nS.um-2
   in SM
465. Na-Ca Exchanger_nacaexch.mod_spine: Ca_Extracellular [Extracellular] <=> Ca_spine [spine]
   rate = ((I / (carrierValence * _F_)) * unitFactor)
   with carrierValence = 2 1, unitFactor = (1.0E9 / 1.0) uM.um3.C.s-1.pA-1.mol-1, ica = iexch pA.um-2, i = - (s * iexch) pA.um-2, iexch = (((Ca_Extracellular * c1 * exp((E1 * Voltage_SM))) - (Ca_spine * c2 * exp( - (Voltage_SM * E2)))) * k * kglobaladjust * unitscale) pA.um-2
   in SM
466. CaT_IO6spM: Ca_Extracellular [Extracellular] <=> Ca_IO6sp [IO6sp]
   modifiers: mCaT_IO6spM [IO6spM], hCaT_IO6spM [IO6spM]
   rate = 0.0
   with carrierValence = 2 1, gCaT = (gCaTmaxIO6sp * mCaT_IO6spM * hCaT_IO6spM) 1
   in IO6spM
467. drive_channel_spDM: Ca_shell_Extracellular [Extracellular] <=> Ca_shell_spiny_distal_dendrite [spiny distal dendrite]
   modifiers: mCaT_spDM [spDM], hCaT_spDM [spDM], mCaE_spDM [spDM], hCaE_spDM [spDM], mCaP2_spDM [spDM]
   rate = ((drive_channel > 0.0) * spiny_distal_dendrite * drive_channel / spDM)
   with drive_channel = (Ica_spDM / (2.0 * _F_nmol_ * depth)) 1000 mol.m-3.s-1, Ica_spDM = ((gCaP2 * (VCaP2 - Voltage_spDM)) + (gCaT * (VCaT - Voltage_spDM)) + (gCaE * (VCaE - Voltage_spDM))), gCaT = (gCaTmax * mCaT_spDM * hCaT_spDM) nS.um-2, gCaE = (gCaEmax * mCaE_spDM * hCaE_spDM) nS.um-2, gCaP2 = (gCaP2max * mCaP2_spDM) nS.um-2
   in spDM
468. drive_channel_smDshortM: Ca_shell_Extracellular [Extracellular] <=> Ca_shell_smooth_distal_dendrite_short [smooth distal dendrite short]
   modifiers: mCaT_smDshortM [smDshortM], hCaT_smDshortM [smDshortM], mCaE_smDshortM [smDshortM], hCaE_smDshortM [smDshortM], mCaP2_smDshortM [smDshortM]
   rate = ((drive_channel > 0.0) * smooth_distal_dendrite_short * drive_channel / smDshortM)
   with drive_channel = (Ica_smDshortM / (2.0 * _F_nmol_ * depth)) 1000 mol.m-3.s-1, Ica_smDshortM = ((gCaP2 * (VCaP2 - Voltage_smDshortM)) + (gCaT * (VCaT - Voltage_smDshortM)) + (gCaE * (VCaE - Voltage_smDshortM))), gCaT = (gCaTmax * mCaT_smDshortM * hCaT_smDshortM) nS.um-2, gCaE = (gCaEmax * mCaE_smDshortM * hCaE_smDshortM) nS.um-2, gCaP2 = (gCaP2max * mCaP2_smDshortM) nS.um-2
   in smDshortM
469. CaE_spinydistden: Ca_Extracellular [Extracellular] <=> Ca_spiny_distal_dendrite [spiny distal dendrite]
   modifiers: mCaE_spDM [spDM], hCaE_spDM [spDM]
   rate = 0.0
   with carrierValence = 2 1, gCaE = (gCaEmax * mCaE_spDM * hCaE_spDM) nS.um-2
   in spDM
470. Leak_IO4spM: ion_Extracellular [Extracellular] <=> ion_IO4sp [IO4sp]
   rate = 0.0
   with carrierValence = 1 1, gLIO4sp = 0.00592617 nS.um-2
   in IO4spM
471. KC3_IO5spM: K_Extracellular [Extracellular] <=> K_IO5sp [IO5sp]
   modifiers: mKC3_IO5spM [IO5spM], zKC3_IO5spM [IO5spM]
   rate = 0.0
   with carrierValence = 1 1, gKC3 = (gKC3maxIO5sp * mKC3_IO5spM * (zKC3_IO5spM ^ 2.0)) nS.um-2, gKC3maxIO5sp = 0.735549 1.0E-33 A2.m2.s3.item-3.kg-1
   in IO5spM
472. KM_soma: K_Extracellular [Extracellular] <=> K_soma [soma]
   modifier: mKM_PM [PM]
   rate = 0.0
   with carrierValence = 1 1, gKM = (gKMmaxsoma * mKM_PM) nS.um-2, gKMmaxsoma = 0.0004 1.0E-9 A2.s3.item-1.kg-1.m-2
   in PM
473. KC3_spinydistden: K_Extracellular [Extracellular] <=> K_spiny_distal_dendrite [spiny distal dendrite]
   modifiers: mKC3_spDM [spDM], zKC3_spDM [spDM]
   rate = 0.0
   with carrierValence = 1 1, gKC3 = (gKC3max * mKC3_spDM * (zKC3_spDM ^ 2.0)) nS.um-2
   in spDM
474. drive_pump_spDM: Ca_shell_Extracellular [Extracellular] <=> Ca_shell_spiny_distal_dendrite [spiny distal dendrite]
   rate = (spiny_distal_dendrite * pumpon * drive_pump / spDM)
   with drive_pump = - (Ca_shell_spiny_distal_dendrite * kt / (Ca_shell_spiny_distal_dendrite + kd)) uM.s-1, pumpon = 1 1
   in spDM
475. drive_pump_IO1smM: Ca_shell_Extracellular [Extracellular] <=> Ca_shell_IO1sm [IO1sm]
   rate = (IO1sm * pumpon * drive_pump / IO1smM)
   with drive_pump = - (Ca_shell_IO1sm * kt / (Ca_shell_IO1sm + kd)) uM.s-1, pumpon = 1 1
   in IO1smM
476. KD_spine: K_Extracellular [Extracellular] <=> K_spine [spine]
   modifiers: mKD_SM [SM], hKD_SM [SM]
   rate = 0.0
   with carrierValence = 1 1, gKD = (gKDmax * mKD_SM * hKD_SM) nS.um-2
   in SM
477. KD_IO5spM: K_Extracellular [Extracellular] <=> K_IO5sp [IO5sp]
   modifiers: mKD_IO5spM [IO5spM], hKD_IO5spM [IO5spM]
   rate = 0.0
   with carrierValence = 1 1, gKD = (gKDmaxIO5sp * mKD_IO5spM * hKD_IO5spM) nS.um-2, gKDmaxIO5sp = 1.10332 A2.s3.item-2.kg-1
   in IO5spM
478. CaT_smoothdistdenshort: Ca_Extracellular [Extracellular] <=> Ca_smooth_distal_dendrite_short [smooth distal dendrite short]
   modifiers: mCaT_smDshortM [smDshortM], hCaT_smDshortM [smDshortM]
   rate = 0.0
   with carrierValence = 2 1, gCaT = (gCaTmax * mCaT_smDshortM * hCaT_smDshortM) 1
   in smDshortM
479. Khh_maindend: K_Extracellular [Extracellular] <=> K_main_dendrite [main dendrite]
   modifier: mKhh_MM [MM]
   rate = 0.0
   with carrierValence = 1 1, gKhh = (gKhhmax * (mKhh_MM ^ 4.0)) nS.um-2
   in MM
480. Leak_spine: ion_Extracellular [Extracellular] <=> ion_spine [spine]
   rate = 0.0
   with carrierValence = 1 1
   in SM
481. drive_pump_IO5spM: Ca_shell_Extracellular [Extracellular] <=> Ca_shell_IO5sp [IO5sp]
   rate = (IO5sp * pumpon * drive_pump / IO5spM)
   with drive_pump = - (Ca_shell_IO5sp * kt / (Ca_shell_IO5sp + kd)) uM.s-1, pumpon = 1 1
   in IO5spM
482. Na-Ca Exchanger_nacaexch.mod_adjden: Ca_Extracellular [Extracellular] <=> Ca_adjacent_dendrite [adjacent dendrite]
   rate = ((I / (carrierValence * _F_)) * unitFactor)
   with carrierValence = 2 1, unitFactor = (1.0E9 / 1.0) uM.um3.C.s-1.pA-1.mol-1, ica = iexch pA.um-2, i = - (s * iexch) pA.um-2, iexch = (((Ca_Extracellular * c1 * exp((E1 * Voltage_AM))) - (Ca_adjacent_dendrite * c2 * exp( - (Voltage_AM * E2)))) * k * kglobaladjust * unitscale) pA.um-2
   in AM
483. K23_IO6spM: K_Extracellular [Extracellular] <=> K_IO6sp [IO6sp]
   modifiers: mK23_IO6spM [IO6spM], zK23_IO6spM [IO6spM]
   rate = 0.0
   with carrierValence = 1 1, gK23 = (gK23maxIO6sp * mK23_IO6spM * (zK23_IO6spM ^ 2.0)) nS.um-2, gK23maxIO6sp = 0.00502865 1.0E-33 A2.m2.s3.item-3.kg-1
   in IO6spM